Reaction catalysed:
- (S)-2,3-diaminopropanoate + oxalyl-CoA = N(3)-oxalyl-L-2,3-diaminopropanoate + CoA
Rhea reactions: (S)-2,3-diaminopropanoate + oxalyl-CoA = N(3)-oxalyl-L-2,3-diaminopropanoate + CoA (RHEA:13465)

This is EC 2.3.1.58, 2,3-diaminopropionate N-oxalyltransferase.
Other names: ODAP synthase; oxalyldiaminopropionate synthase; oxalyldiaminopropionic synthase
Class: Transferases (EC 2.-.-.-) > Acyltransferases (EC 2.3.-.-) > Transferring groups other than amino-acyl groups (EC 2.3.1.-)
